Text mining of the figure suggests these Homo sapiens genes: LGMN, STAT1, CGAS, STAT3, KDM2A, JAK2

Caption: Pro-inflammatory cytokines (interleukins/ILs) play a role in aged/postmenopausal breast cancer women or animal model/senescence cells, as depicted in the illustration. (A) Schematic diagram of legumain (Lgmn−/− mice) deletion mediating the inhibition of tumor-associated macrophage (TAM) pro-tumor effects and promoting tumor senescence. TAM-derived legumain suppresses signal transducer and activator of transcription 1 (STAT1) signaling in an autocrine manner. Deletion of legumain led to the sustained activation of STAT1 signaling, stimulating inducible nitric oxide synthase (iNOS) expression and intracellular reactive oxygen species (ROS) accumulation, and thus contributing to the increased expression and secretion of IL-1β and promoting tumor senescence. The regulatory effect of legumain secretion on STAT1 inhibition via interaction with integrin αvβ3 in TAMs. (B) In aged patients, IL-6 is up-regulated, which recruits bone marrow cells and plays a role in the survival of tumor cells. These processes can be inhibited by tocilizumab/STING/interferon (IFN)/STAT1 pathways. IL-6 can stimulate the expression of lysine-specific demethylase 2A (KDM2A) in normal fibroblasts, transforming them into cancer-associated fibroblasts (CAFs). Up-regulation of KDM2A in these cells induces senescence in fibroblasts, which is dependent on p53, and enhances the release of IL-6. Inducing senescence in CAFs up-regulates programmed cell death-ligand 1 (PD-L1), which reduces the natural killer (NK) cells to target the tumor microenvironment (TME). The up-regulation of IL-6 induces chemoresistance and metastasis progression in triple-negative breast cancer (TNBC) through the Wnt-5 pathway. (C) In both in vitro and an animal model of breast cancer, the up-regulation of IL-8/C-X-C motif chemokine ligand 8 (CXCL8) induces senescent of breast cancer, inflammation, epithelial–mesenchymal transition (EMT), and stemness via the Janus kinase 2 (JAK2) and STAT3 pathways. The red color up arrow symbol (↑) represents up-regulation, while the down arrow symbol (↓) represents down-regulation
Paper: Age-related and postmenopausal breast cancer progression and treatment management: The significance of pro-inflammatory cytokines and CXC chemokines. Amin Ullah, et al. Genes Dis. 2025 Sep;12(5). PMC12205809, F3
Pathway figure: Pro-inflammatory cytokines (interleukins/ILs) play a role in aged/postmenopausal breast cancer women or animal model/senescence cells, as depicted in the illustration
